Pathway figure: Physiology of Nrf2 activation in both normal and stress conditions
Paper: Natural antioxidants for neuroinflammatory disorders and possible involvement of Nrf2 pathway: A review. Sanjiv Singh, et al. Heliyon. 2021 Feb;7(2):e06216. PMC7890213, Figure 1
Text mining of the figure suggests these Homo sapiens genes: CUL3, MAF, KEAP1

Caption: Physiology of Nrf2 activation in both normal and stress conditions. In normal conditions, Nrf2 is associated with Keap1 by its two motifs (ETGE and DLG) that leads to CUL3-mediated ubiquitination followed by proteasome degradation. In oxidative stress, Nrf2 dissociates from Keap1, translocates to the nucleus and activates the ARE-gene system. KEAP1 = Kelch-like ECH-associated protein 1, CUL3 = Cullin 3, DLG = DLG motifs, ETGE = ETGE motifs, NRF2 = Nuclear factor erythroid 2-related factor 2, ARE = Antioxidant response element, HO1 = Haem oxygenase-1, GSH = Glutathione, SOD = Superoxide dismutase.
